Genetic pathways of sex determination in D
Sexual dimorphism in diverse metazoans is regulated by a novel class of intertwined zinc fingers. Lingyang Zhu, et al. Genes Dev. 2000 Jul 15;14(14):1750-1764. PMC316782, Figure 1

(A) Genetic pathways of sex determination in D. melanogaster (a) and C. elegans (b) are initiated by X:autosome (A) ratio but otherwise different (). (A,a) In the fly a high X:A ratio (2:2) activates sxl, which encodes a splicing factor. In turn, Sxl allows female-specific expression of the splicing factor tra, which together with tra-2, permits expression of female isoform DSXF. The pathway then ramifies. Intersex (ix), hermaphrodite (her), and fruitless (not shown) are other downstream elements. When the X:A ratio is low, male-specific isoform DSXM occurs by default; isoforms differ in carboxy-terminal domain (see Fig. A). (A,b) In nematode a high X:A ratio (2:2) is associated with absent her-1 expression, in turn enabling unrepressed expression of tra-2 and tra-3 (unrelated to Drosophila genes of similar nomenclature). Hermaphrodite-specific expression of tra-2 and tra-3 represses fem-1, fem-2, and fem-3. In their absence, tra-1 is expressed in hermaphrodite and turns off male-determinant mab-3 (encoding a DM transcription factor). TRA-1 has MAB-3 independent targets as pathway ramifies. When the X:A ratio is low (1:2), HER-1 (involved in cell–cell signaling) represses tra-2 and tra-3. Unrepressed expression of female genes represses tra-1 and therefore default expression of mab-3 directs male development and turns off hermaphroditic program. Nematode genes (b) that enumerate X:A ratio and control X dosage compensation (including xol-1 and sdc-2; ) are omitted for clarity. (B) Alignment of metazoan DM sequence motifs. Cysteines and histidines that coordinate Zn2+ are aligned as two intertwined binding sites (boxes): site I (red) and site II (green). Conserved residues in zinc module are otherwise shown in blue; conserved residues in tail are color coded (R, red; Q, green; A, magenta; D/E, violet; L/V/T/M, blue). Stable α-helical elements are highlighted by magenta ribbons above DSX sequence. Nascent carboxy-terminal α-helix is indicated by gray extension; it is not meant to convey a continuous α-helix (see text). (DSX) DM domain in D. melanogaster (accession no. M25292). (MAB-3a and MAB-3b) The first and the second DM domains in C. elegans protein (accession no. Z99278). Other C. elegans DM sequences: F10C1.5, cosmid F10C1 (accession no. U49831); C34D1.1, cosmid C34D1 (accession no. Z78060); K08B12, cosmid K08B12 (accession no. U97001); F13G11, cosmid F13G11 (accession no. Z83317); T22H9.4: cosmid T22H9 (accession no. AF101315); C27C12 (accession no. Z69883); and Y43F8C (accession no. AL032637.1). Vertebrate DM sequences: DMRT1 and DMRT2, human homologs on the short arm of chromosome 9 (DMRT1: accession no. AF130728 and DMRT2: accession no. AF130729). Other homologs: mDmrt1 (murine, accession no. AF202778), pDmrt1 (porcine, accession no. AF216651), and cDmrt1 (chicken, accession no. AF123456). TERRA: DM domain of zebrafish terra (accession no. AF080622). Sequences shown include genes (such as TERRA; ) not known to be involved in sex determination. Arrows without parentheses indicate sites of point mutations in dsx or mab-3 associated with intersex development; substitutions in parenthesis indicate variants characterized only by biochemical assays (). Three additional putative DM genes of unknown function have recently been found in the genome of D. melanogaster (accession nos. AAF56919, AAF55843, and AAF48261; sequences not shown).

Candidate Homo sapiens genes, from OCR of the figure and alias matching: TRA, AR, ANC
